zopolrestat
Rattus norvegicus, Comparative Toxicogenomics Database, MeSH C067172

Interactions in context:
- zopolrestat results in decreased phosphorylation of and results in decreased activity of JAK2 protein (PMID 15746188)
- zopolrestat results in decreased phosphorylation of and results in decreased activity of STAT5A protein (PMID 15746188)

Effects on cell and tissue processes:
- zopolrestat inhibits the reaction [Fructose inhibits the reaction [Acetylcholine results in increased nitric oxide biosynthetic process]], in Aorta (PMID 27287418)
- zopolrestat inhibits the reaction [Fructose inhibits the reaction [Acetylcholine results in decreased vasoconstriction]], in Aorta (PMID 27287418)
